Reaction: NADH + H+ + O2 + Carbazole <-> NAD+ + 2'-Aminobiphenyl-2,3-diol (SABIO-RK)